Curated chemical-gene interactions, Comparative Toxicogenomics Database
Organism: Apis mellifera

The compound results in increased activity of protein:
- HSTRPA (PMID 29445768)

Interactions in context:
- [the compound results in increased activity of HSTRPA protein] which results in increased uptake of Calcium (PMID 29445768)

Compound: nerolidol (MeSH C037055)
